Organism: Homo sapiens

Receptors in cell-cell communication lists:
1. DRD1 (Dopamine receptor D1): listed by CellChatDB v2, OmniPath ligrecextra; Dopamine signalling; non-protein signaling; PMID 33750903, 35679960, 15521361
2. DRD2 (Dopamine receptor D2): listed by CellChatDB v2, OmniPath ligrecextra; Dopamine signalling; non-protein signaling; PMID 33750903, 35679960, 15521361
3. DRD3 (Dopamine receptor D3): listed by CellChatDB v2, OmniPath ligrecextra; Dopamine signalling; non-protein signaling; PMID 33750903, 35679960, 15521361
4. DRD4 (Dopamine receptor D4): listed by CellChatDB v2, OmniPath ligrecextra; Dopamine signalling; non-protein signaling; PMID 33750903, 35679960, 15521361
5. DRD5 (Dopamine receptor D5): listed by CellChatDB v2, OmniPath ligrecextra; Dopamine signalling; non-protein signaling; PMID 33750903, 35679960, 15521361

Ligand: DDC+SLC6A3